Organism: Homo sapiens
Source: DisGeNet, disease

Members (43):
ABCC1, ABCC2, ADRA2A, AGT, ALB, APEX1, ATP2A2, ATP5PF, B2M, BSN, CRP, CSF3, CYBA, EPO, GCG, HADHB, HDAC1, HDAC3, HSPB6, MT2A, NCF4, NPPB, OGG1, PNPLA2, PON1, PPP2CA, PSMA2, PTGIR, RAC2, RARG, S1PR2, SCO1, SIRT1, SLC4A3, SPP1, TCF4, TH, TIMP1, TNNI3, TNNT2, UNC45B, VEGFA, XDH

Category: Heart Diseases